Reaction: NADH (MNXM10) + H(+) (MNXM1) + S-formylglutathione (MNXM741595) = formaldehyde (MNXM1364673) + glutathione (MNXM490899) + NAD(+) (MNXM8)
Mass and charge balanced.

The same reaction in each source database:
- BiGG: S-Formylglutathione + H+ + Nicotinamide adenine dinucleotide - reduced = Formaldehyde + Reduced glutathione + Nicotinamide adenine dinucleotide
- SABIO-RK: NAD+ + Reduced glutathione + Formaldehyde = NADH + H+ + S-Formylglutathione
- ModelSEED: NAD + GSH + Formaldehyde = NADH + H+ + S-Formylglutathione
- VMH: Nicotinamide adenine dinucleotide + Reduced glutathione + formaldehyde => h + Nicotinamide adenine dinucleotide - reduced + S-formylglutathionate(1-)

Names: Formaldehyde dehydrogenase; NAD-linked formaldehyde dehydrogenase; 1.2.1.1-RXN.c; Formaldehyde dehydrogenase (glutathione); Formic dehydrogenase; S-(hydroxymethyl)glutathione dehydrogenase; formaldehyde dehydrogenase; rxn11_x
EC numbers: 1.1.1.284 (S-(hydroxymethyl)glutathione dehydrogenase); 1.2.1.1 (Transferred entry: 1.1.1.284 and 4.4.1.22)
Source identifiers: BiGG FALDH, SABIO-RK 161, ModelSEED rxn09567, ModelSEED rxn33704, VMH FALDH
MetaNetX MNXR99236
